Reaction: apoTorA + MobA <-> Enzyme-ligand complex (SABIO-RK)

Escherichia coli: molybdenum cofactor guanylyltransferase (EC 2.7.7.77), torA (P33225), mobA (P32173), mocA (Q46810). Source: Molybdopterin dinucleotide biosynthesis in Escherichia coli: identification of amino acid residues of molybdopterin dinucleotide transferases that determine specificity for binding of guanine or cytosine nucleotides (PMID 21081498).
  MobA + apoTorA => Enzyme-ligand complex